Regulator: CDX1 (caudal type homeobox 1)
Organism: Homo sapiens
Source: CollecTRI2
Regulator class: DNA-binding transcription factor
Content: signed links from curated resources and from text mining of abstracts (ExTRI2); counts in brackets are statements of an increase or a decrease

Activated targets (44):
- FAS (Fas cell surface death receptor): ExTRI2; PMID 10964750
- PCNA (proliferating cell nuclear antigen): ExTRI2, TRRUST, GEREDB (6 up, 0 down); PMID 11743638
- SALL4 (spalt like transcription factor 4): ExTRI2 (4 up, 0 down); PMID 23112162, 24078401
- PSMB9 (proteasome 20S subunit beta 9): ExTRI2, NTNU Curated (2 up, 0 down); PMID 10964750
- TAL1 (TAL bHLH transcription factor 1, erythroid differentiation factor): ExTRI2; PMID 28065741
- TIMP1 (TIMP metallopeptidase inhibitor 1): ExTRI2; PMID 24836459
- KRT20 (keratin 20): ExTRI2, TRRUST, NTNU Curated; PMID 19188603
- PAX3 (paired box 3): ExTRI2 (2 up, 0 down); PMID 22457346, 24815547
- ADA (adenosine deaminase): TFactS, DoRothEA_A; PMID 15677472
- KLF5 (KLF transcription factor 5): ExTRI2 (4 up, 0 down); PMID 23112162, 24078401
- MIR215 (microRNA 215): ExTRI2; PMID 25775580
- HDC (histidine decarboxylase): ExTRI2; PMID 24415870
- CCL25 (C-C motif chemokine ligand 25): CytReg (2 up, 0 down); PMID 16517733
- IHH (Indian hedgehog signaling molecule): ExTRI2; PMID 25275461
- FLG (filaggrin): ExTRI2; PMID 27590588
- COL10A1 (collagen type X alpha 1 chain): ExTRI2; PMID 25275461
- HOXA7 (homeobox A7): ExTRI2; PMID 30604841, 11743638, 15470633
- PTGS2 (prostaglandin-endoperoxide synthase 2): ExTRI2, TRRUST (7 up, 0 down); PMID 21613300, 18775915
- MUC2 (mucin 2, oligomeric mucus/gel-forming): ExTRI2, NTNU Curated (3 up, 0 down); PMID 12559945, 14525978, 31416838
- TRIM31 (tripartite motif containing 31): ExTRI2 (2 up, 0 down); PMID 35985421
- SLC10A2 (solute carrier family 10 member 2): ExTRI2; PMID 22016432
- PTK7 (protein tyrosine kinase 7 (inactive)): ExTRI2; PMID 21350009
- B3GALT5 (beta-1,3-galactosyltransferase 5): ExTRI2, GEREDB, NTNU Curated (3 up, 0 down); PMID 12855703
- POU5F1 (POU class 5 homeobox 1): ExTRI2; PMID 31416838
- SLC5A8 (solute carrier family 5 member 8): ExTRI2, GEREDB, NTNU Curated (8 up, 0 down); PMID 19900445
- VIL1 (villin 1): ExTRI2, SIGNOR, GEREDB (3 up, 0 down); PMID 19371634, 35606410
- ICAM1 (intercellular adhesion molecule 1): ExTRI2; PMID 10964750
- SOX2 (SRY-box transcription factor 2): ExTRI2 (2 up, 0 down); PMID 31416838
- PPARG (peroxisome proliferator activated receptor gamma): ExTRI2, TRRUST, TFactS, NTNU Curated, DoRothEA_A (7 up, 0 down); PMID 19059241
- ALPI (alkaline phosphatase, intestinal): ExTRI2, GOA (4 up, 0 down); PMID 15774940
- HOXC8 (homeobox C8): ExTRI2; PMID 22426122
- KDR (kinase insert domain receptor): ExTRI2; PMID 22071109
- FABP1 (fatty acid binding protein 1): ExTRI2 (2 up, 0 down); PMID 16321657, 12646418
- CDX1 (caudal type homeobox 1): NTNU Curated; PMID 15143193
- CD44 (CD44 molecule (IN blood group)): ExTRI2 (2 up, 0 down); PMID 31416838
- HOXB4 (homeobox B4): ExTRI2, GEREDB (4 up, 0 down); PMID 12399303, 30604841
- NKX2-5 (NK2 homeobox 5): ExTRI2; PMID 30936115
- NANOG (Nanog homeobox): ExTRI2; PMID 31416838
- ANPEP (alanyl aminopeptidase, membrane): ExTRI2; PMID 10579974
- CDX2 (caudal type homeobox 2): ExTRI2, GEREDB, NTNU Curated (2 up, 4 down); PMID 18372917, 22849325, 18511567, 19136512
- CLDN2 (claudin 2): ExTRI2, TFactS, NTNU Curated (5 up, 0 down); PMID 11934881, 26212084
- G6PC1 (glucose-6-phosphatase catalytic subunit 1): ExTRI2; PMID 12954759, 17158164
- SI (sucrase-isomaltase): ExTRI2, GEREDB; PMID 20133952, 9428790
- DLL1 (delta like canonical Notch ligand 1): ExTRI2, NTNU Curated; PMID 22015720

Repressed targets (14):
- MAFB (MAF bZIP transcription factor B): ExTRI2, GEREDB (0 up, 4 down); PMID 21098558
- HNF4A (hepatocyte nuclear factor 4 alpha): ExTRI2 (0 up, 3 down); PMID 15215241
- MMP9 (matrix metallopeptidase 9): ExTRI2 (0 up, 3 down); PMID 24836459
- NLRP3 (NLR family pyrin domain containing 3): ExTRI2; PMID 35985421
- DSC2 (desmocollin 2): ExTRI2, HTRI, TRRUST, NTNU Curated, DoRothEA_A (3 up, 1 down); PMID 18819935
- IL1B (interleukin 1 beta): ExTRI2; PMID 35985421
- CDKN1A (cyclin dependent kinase inhibitor 1A): ExTRI2 (0 up, 2 down); PMID 12270138
- CCND1 (cyclin D1): ExTRI2, GEREDB (0 up, 7 down); PMID 14508520, 15215241, 10660624
- HOXA5 (homeobox A5): ExTRI2 (1 up, 1 down); PMID 15684390
- IL6 (interleukin 6): ExTRI2; PMID 35985421
- BMI1 (BMI1 proto-oncogene, polycomb ring finger): ExTRI2 (0 up, 2 down); PMID 21368208, 25775580
- TNF (tumor necrosis factor): ExTRI2; PMID 35985421
- CTNNB1 (catenin beta 1): ExTRI2 (0 up, 4 down); PMID 15215241
- ANXA5 (annexin A5): ExTRI2 (2 up, 1 down); PMID 11302520

Targets with no sign in the literature, given a positive sign by the database's default rules (25):
- TBP (TATA-box binding protein): TRRUST; PMID 17158164
- GATA5 (GATA binding protein 5): GEREDB; PMID 18234726
- HAP1 (huntingtin associated protein 1): ExTRI2; PMID 27737633
- CLDN1 (claudin 1): ExTRI2; PMID 22719836
- GPA33 (glycoprotein A33): GEREDB; PMID 18979632
- PDGFRA (platelet derived growth factor receptor alpha): ExTRI2; PMID 30654933
- POSTN (periostin): ExTRI2, TRRUST; PMID 22215184
- SP8 (Sp8 transcription factor): ExTRI2; PMID 34958748
- HOXB8 (homeobox B8): ExTRI2; PMID 30604841
- INS (insulin): ExTRI2; PMID 18274620
- EVX1 (even-skipped homeobox 1): ExTRI2; PMID 34958748
- FOXA2 (forkhead box A2): ExTRI2, GEREDB; PMID 18234726
- TAP1 (transporter 1, ATP binding cassette subfamily B member): NTNU Curated; PMID 10964750
- IRF2BP2 (interferon regulatory factor 2 binding protein 2): TRRUST; PMID 23185413
- FOXD3 (forkhead box D3): ExTRI2; PMID 26952979
- ATOH1 (atonal bHLH transcription factor 1): ExTRI2; PMID 16230531
- ZIC3 (Zic family zinc finger 3): ExTRI2; PMID 34958748
- NR2F1 (nuclear receptor subfamily 2 group F member 1): ExTRI2; PMID 34958748
- ISL1 (ISL LIM homeobox 1): ExTRI2; PMID 34958748
- APOB (apolipoprotein B): ExTRI2; PMID 12493769
- CLU (clusterin): ExTRI2; PMID 11123208
- PSEN2 (presenilin 2): ExTRI2; PMID 27177724
- HOXA9 (homeobox A9): GEREDB; PMID 15708563
- PSEN1 (presenilin 1): ExTRI2; PMID 27177724
- CD14 (CD14 molecule): ExTRI2; PMID 27191968
